Organism: Staphylococcus carnosus subsp. carnosus TM300
Source: RegPrecise 3
Regulator type: RNA regulatory element
Size: 1 genes in 1 operons
Method: comparative genomics reconstruction; positions are relative to the first gene's start codon

Regulated operons:
- serS. Element: CATTGTTCGCAGGAC... at -292 (score 93.7). Genes: serS (Sca_2465): Seryl-tRNA synthetase (EC 6.1.1.11).

Regulon: T-box(Ser) regulon
Biological process: Amino acid metabolism
Effector: Ser-tRNA
Regulator family: RF00230
Regulog: T-box(Ser) - Staphylococcaceae
